Organism: Rattus norvegicus
Source: CORUM 5.0

Subunits:
1. Cbl
2. Crkl
3. Egfr
4. Ptpn11
5. c3g

Complex: C3G-Crkl-Shp2-Cbl-Egfr complex